Hsd11b1: innate immunity interactions
Curated in InnateDB. Organism: Mus musculus.

Zfp322a interacts with Hsd11b1 (physical association; Hsd11b1 dna). chromatin immunoprecipitation array, embryonic stem cell line, PMID 24550733